Pathway figure: Extracellular vesicles (EVs) isolated from key time points after burn injury induce differential gene expressions, predicted to significantly impact immune functions in macrophages in vitro
Paper: Plasma extracellular vesicles released after severe burn injury modulate macrophage phenotype and function. Micah L. Willis, et al. J Leukoc Biol. ;111(1):33-49. PMC8716518, F11
Possible Homo sapiens genes, matched automatically to the figure's text: TOX, NOA1, RP2

Caption: mRNA was isolated from RAW264.7 cells stimulated with 1 μg/ml LPS for 24 h in the presence or absence of 3 × 105 EVs isolated from the plasma 1, 7, and 14 d after burn injury (n = 6 mice per time point ingenuity pathways analysis was employed to detect and visualize the significant changes in expression of genes within the key macrophage innate immune pathway of pattern recognition receptor (PRR) signaling. Each group represents cell cultures stimulated with EVs from 12 source mice, with n = 6 different pooled EV preparations from 2 individual mice. The baseline data visualized is the fold change in specific genes after LPS stimulation in the absence of EV, relative to unstimulated cells in the absence of EV. Fold change in gene expression in the presence of EVs from sham injury (circle) or burn injury (squares) relative to LPS-stimulated cells in the absence of EV is indicated by increasing green representing increasing down-regulation, increasing red representing increased up-regulation, and gray representing no change in expression. For each gene that is significantly impacted by the addition of EVs, we have overlaid to the lower right of each gene symbol the immunomodulation of each EV type (from top to bottom, sham EVs (●), and then burn EVs from each time point after injury (■) days 1, 7, and 14 (stacked in the order shown in the legend)
